Cobalamin regulon
Bacillus clausii KSM-K16, RegPrecise 3

Biological process: Cobalamin biosynthesis
Effector: Adenosylcobalamin
Regulator family: RF00174
Regulog: Cobalamin - Bacillales
Regulator type: RNA regulatory element
Size: 1 genes in 1 operons
Method: comparative genomics reconstruction; positions are relative to the first gene's start codon

Regulated operons:
Operon metE
  Element: TTTTATAGATGCAAC... at -302 (score 60.7)
  metE (ABC1449): 5-methyltetrahydropteroyltriglutamate--homocysteine methyltransferase (EC 2.1.1.14)
